# The Concentrative Nucleoside Transporter (CNT) Family (TC 2.A.41)

Transporter Classification Database family. Class 2: Electrochemical Potential-driven Transporters; subclass 2.A: Porters (uniporters, symporters, antiporters).

Sequenced members of the CNT family are derived from Gram-negative and Gram-positive bacteria as well as yeast and animals. They are of about 400 residues (bacterial) or about 600-700 residues (eukaryotes) with 10-14 transmembrane α-helical spanners (TMSs). The rat CNT1 has been shown to have 13 TMSs with the hydrophilic N-terminus in the cytoplasm and the C-terminus on the extracellular side of the intestinal or renal brush border membranes of these polarized epithelial cells (Hamilton et al., 2001). The C. albicans homologue is probably of the same topology. The first 3 TMSs of the mammalian CNT1 are non-essential and are, in fact, absent from the bacterial systems (Hamilton et al., 2001). Nucleoside drug analogues and inhibitors used in cancer chemotherapy include docetaxel, uridine-furane and S-(4-nitrobenzyl)-6-thioinosine (Drápela et al. 2018). Members of this family have been reported to have the CNT1 fold (Ferrada and Superti-Furga 2022). CNTs can transport NAD+ and cyclic ADP-riblse which acts on ryanodine receptors (RyRs) (Astigiano et al. 2022)

In bacteria and yeast, CNT family members are energized by H+ symport, but in mammals they are energized by Na+ symport. The different transporters exhibit differing specificities for nucleosides. Thus, the E. coli NupC permease transports all nucleosides (both ribo- and deoxyribonucleosides) except hypoxanthine and guanine nucleosides. Another system in E. coli, NupG, a member of the MFS (TC #2.A.1.10.1), transports all ribo- and deoxyribonucleosides, while a NupG homologue, XapB (TC #2.A.1.10.2), apparently transports only xanthine. Similarly, in B. subtilis, there is evidence for three distinct nucleoside permeases, one specific for hypoxanthine and guanine nucleosides, a second specific for adenine nucleosides, and a third (B. subtilis NupC) specific for pyrimidine nucleosides (cytidine and uridine and the corresponding deoxyribonucleosides).

The mammalian permease members of the CNT family also exhibit differing specificities. Thus, rats possess at least two NupC homologues, one specific for both purine and pyrimidine nucleosides (gbU10279) and one specific for purine nucleosides (gbU25055). At least three paralogues have been characterized from humans. One human homologue (CNT1) transports pyrimidine nucleosides and adenosine, but deoxyadenosine and guanosine are poor substrates of this permease. Another (CNT2) is selective for purine nucleosides. Alteration of just a few amino acyl residues in TMSs 7 and 8 interconverts their specificities. A third homologue (CNT3) transports both purine and pyrimidine nucleosides with broad specificity (Ritzel et al., 2001). All of these transporters also accumulate various nucleoside analogue drugs such as cladribrine, 2CdA. The rat CNT2 transports this drug much better than the human orthologue due to residue substitutions in the C-terminal half of the proteins (Owen et al., 2006).

The phylogenetic tree for the CNT family shows three clusters. One includes the NupC proteins of E. coli and B. subtilis, the second includes all mammalian symporters, and the third includes functionally uncharacterized bacterial homologues (Saier et al., 1999).

The 7 known human nucleosides transporters (hNTs) exhibit varying permeant selectivities and are found into 2 protein families: the solute carrier (SLC) 29 (SLC29A1, SLC29A2, SLC29A3, SLC29A4) and SLC28 (SLC28A1, SLC28A2, SLC28A3) proteins, otherwise known, respectively, as the human equilibrative NTs (hENTs, hENT1, hENT2, hENT3, hENT4) and human concentrative NTs (hCNTs, hCNT1, hCNT2, hCNT3) (Elwi et al., 2006). The well characterized hENTs (hENT1 and hENT2) are bidirectional facilitative diffusion transporters in plasma membranes; hENT3 and hENT4 are much less well known, although hENT3, found in lysosomal membranes, transports nucleosides and is pH dependent. hENT4-PMAT is a H+/adenosine cotransporter as well as a monoamine-organic cation transporter. The 3 hCNTs are unidirectional secondary active Na+/nucleoside cotransporters. In renal epithelial cells, hCNT1, hCNT2, and hCNT3, at apical membranes, and hENT1 and hENT2 at basolateral membranes, apparently work in concert to mediate reabsorption of nucleosides from lumen to blood, driven by Na+ gradients. Secretion of some physiological nucleosides, therapeutic nucleoside analog drugs, and nucleotide metabolites of therapeutic nucleoside and nucleobase drugs likely occurs through various xenobiotic transporters in renal epithelia, including organic cation transporters, organic anion transporters, multidrug resistance related proteins, and multidrug resistance proteins. Mounting evidence suggests that hENT1 may have a presence at both apical and basolateral membranes of renal epithelia, and thus may participate in both selective secretory and reabsorptive fluxes of nucleosides (Elwi et al., 2006).

The generalized transport reaction for permeases of the CNT family is:

Nucleoside (out) + n[H+ or Na+] (out) → Nucleoside (in) + n[H+ or Na+] (in)